Pathway figure: MicroRNA-1297 suppressed the Akt/GSK3B signaling pathway and stimulated neural apoptosis in an in vivo sevoflurane exposure model
Paper: MicroRNA-1297 suppressed the Akt/GSK3β signaling pathway and stimulated neural apoptosis in an in vivo sevoflurane exposure model. Quan Wang, et al. J Int Med Res. 2021 Apr;49(4):0300060520982104. PMC8044581, F10
Possible Homo sapiens genes, matched automatically to the figure's text: GSK3B, BAX, PTEN

Caption: MicroRNA-1297 suppresses the Akt/GSK3β signaling pathway to stimulate neural apoptosis in the in vivo and in vitro sevoflurane exposure models by targeting the PTEN protein.
